MNXR183270: reaction in the MetaNetX namespace

Reaction: UDP + (Gal)1(GlcNAc)3(LFuc)1(Man)3(Asn)1 = UDP-alpha-D-galactose + (GlcNAc)3(LFuc)1(Man)3(Asn)1
Not balanced or not checked.
Compounds:
- UDP (MNXM1102128; chebi:58223), C9H11N2O12P2, charge -3, SMILES O=C1C=CN([C@@H]2O[C@H](COP(=O)([O-])OP(=O)([O-])[O-])[C@@H](O)[C@H]2O)C(=O)N1
- (Gal)1(GlcNAc)3(LFuc)1(Man)3(Asn)1 (MNXM173999; seedM:cpd21742)
- UDP-alpha-D-galactose (MNXM1104754; chebi:66914), C15H22N2O17P2, charge -2, SMILES O=C1C=CN([C@@H]2O[C@H](COP(=O)([O-])OP(=O)([O-])O[C@H]3O[C@H](CO)[C@H](O)[C@H](O)[C@H]3O)[C@@H](O)[C@H]2O)C(=O)N1
- (GlcNAc)3(LFuc)1(Man)3(Asn)1 (MNXM174086; seedM:cpd21704)

The same reaction in each source database:
- ModelSEED rxn39951: UDP-galactose + (GlcNAc)3(LFuc)1(Man)3(Asn)1 = UDP + (Gal)1(GlcNAc)3(LFuc)1(Man)3(Asn)1
